Cadmium
Oncorhynchus kisutch, Comparative Toxicogenomics Database, MeSH D002104

Cadmium results in decreased expression of mRNA:
- OMP, OR1AD1, OR6D14, OR9A2, ORA3.1, ORA4 (PMID 27621283)
- GPR27, NRN1, PRDX1 (PMID 23851056)
- GSTA3, GSTT1 (PMID 22257444)
- GPX4A (PMID 22446825)

Cadmium results in increased expression of mRNA:
- HMOX1, MT1A (PMID 27621283)
- HMOX1A, MT1X (PMID 23851056)
- GSTA (PMID 22257444)

Effects on cell and tissue processes:
- Cadmium results in increased apoptotic process, in Olfactory Mucosa, Epithelial Cells (PMID 23851056)
- Cadmium results in decreased cell population proliferation, in Olfactory Mucosa, Epithelial Cells (PMID 23851056)
- Cadmium affects olfactory behavior (PMID 27621283)
- Cadmium affects response to odorant (PMID 27621283)
